MNXR130500: reaction in the MetaNetX namespace

Reaction: pool = mRNA
Not balanced or not checked.

The same reaction in each source database:
- SABIO-RK 11428: mRNA = pool
